Biosynthesis of nukacin ISK-1 in Staphylococcus warneri

Organism: Staphylococcus warneri (NCBI taxon 1292)
Biosynthetic class: ribosomal, RiPP (RiPP type Lanthipeptide)
Locus: AB121757.3
Annotation: completeness unknown, quality questionable.

Compounds
- nukacin ISK-1: C49H87N13O16S2, 1177.5835 Da; SMILES CCC(C)C(NC(=O)C(CC(O)=O)NC(=O)C(CCCCN)NC(=O)C(CCSC)NC(=O)C(NC(=O)C(CCCCN)NC(=O)C(CO)NC(=O)C(CC(N)=O)NC(=O)C(CCC(O)=O)NC(=O)C(N)CCSC)C(C)C)C=O; bioactivity: antibacterial; database ids npatlas:NPA07347

Genes, in cluster order
- BAC98758.1 (247 aa, - strand): putative response regulator
- nukA (BAC98759.1; 57 aa, - strand): NukA. predicted role: biosynthetic, additional; domains L_biotic_A
- nukM (BAC98760.2; 917 aa, + strand): NukM. predicted role: biosynthetic; domains DUF4135, LANC_like
- nukT (BAC98761.2; 694 aa, + strand): NukT. predicted role: transport; domains Peptidase_C39
- nukF (BAC98762.1; 291 aa, + strand): NukF. predicted role: transport
- nukE (BAC98763.1; 250 aa, + strand): NukE
- nukG (BAC98764.1; 245 aa, + strand): NukG
- nukH (BAC98765.2; 92 aa, + strand): NukH
- BAC98766.1 (66 aa, - strand): putative plasmid replication-associated protein
- BAC98767.1 (216 aa, - strand): putative plasmid replication-associated protein. predicted role: other
- rep (BAC98768.1; 183 aa, + strand): replication protein

References: PMID 11193411, PMID 16233732, PMID 15322349